EC 3.4.24.B9: ADAM9 endopeptidase (BRENDA) (part 1 of 2)
Reaction: proteolytic degradation of proteins
Class: Hydrolases > Acting on peptide bonds (peptidases) > Metalloendopeptidases
Synonyms: a disintegrin and metalloproteinase domain 9, ADAM 9, ADAM metallopeptidase domain 9, ADAM-9, ADAM-9 sheddase, ADAM9, cellular disintegrin-related protein, M12.209, MDC, MDC-9, MDC9, MDC9/meltrin-gamma/ADAM9, meltrin gamma, meltrin-gamma, metallo protease desintegrin 9, metalloprotease ADAM9, metalloprotease disintegrin 9, metalloprotease/disintegrin/cysteine-rich protein 9, MLTNG, More, myeloma cell metalloproteinase

Boeckmann, B.; Bairoch, A.; Apweiler, R.; Blatter, M.C.; Estreicher, A.; Gasteiger, E.; Martin M.J.; Michoud, K.; O'Donovan, C.; Phan, I.; Pilbout, S.; Schneider, M. The SWISS-PROT protein knowledgebase and its supplement TrEMBL (2003), Nucleic Acids Res., 31, 365-370.
Organisms: Homo sapiens, Mus musculus
Protein: ADAM9 (Q13443) [Homo sapiens]; Adam9 (Q61072) [Mus musculus]
Natural substrates and products: proteins + H2O -> peptides [Homo sapiens, Mus musculus]
Names used: a disintegrin and metalloproteinase domain 9 [Homo sapiens]; ADAM9 [Homo sapiens, Mus musculus]; cellular disintegrin-related protein [Homo sapiens]; cellular disintegrin-related protein (precursor) [Mus musculus]; M12.209 (Merops-ID) [Homo sapiens, Mus musculus]; MDC [Mus musculus]; MDC9 [Homo sapiens]; meltrin gamma [Homo sapiens, Mus musculus]; metalloprotease/disintegrin/cysteine-rich protein 9 [Homo sapiens]; MLTNG [Mus musculus]; myeloma cell metalloproteinase [Homo sapiens]

Asai, M.; Hattori, C.; Szabo, B.; Sasagawa, N.; Maruyama, K.; Tanuma, S.I.; Ishiura, S. Putative function of ADAM9, ADAM10, and ADAM17 as APP alpha-secretase (2003), Biochem. Biophys. Res. Commun., 301, 231-235.
Organisms: Homo sapiens
Natural substrates and products: amyloid precursor protein + H2O -> ? (enzyme shows alpha-secretase activity, the alpha-secretase might be composed of several ADAM enzymes in a complexe); proteins + H2O -> peptides
Substrates and products: amyloid precursor protein + H2O -> ? (enzyme shows alpha-secretase activity)
Localisation: membrane (anchored on the cell surface)
Source tissue: A-172 cell; brain
Cloning: expression in COS-7 cells and in human glioblastoma A172 cells
Names used: ADAM9; M12.209 (Merops-ID)

Zhou, M.; Graham, R.; Russell, G.; Croucher, P.I. MDC-9 (ADAM-9/Meltrin gamma) functions as an adhesion molecule by binding the alpha(v)beta(5) integrin (2001), Biochem. Biophys. Res. Commun., 280, 574-580.
Organisms: Homo sapiens
Natural substrates and products: the enzyme interacts in a RGD motif-independent manner with the alphaVbeta5-domain of integrins, e.g. on the surface of myeloma but not lymphoblastoid cells, dependent on cations Ca2+ or Mn2+; proteins + H2O -> peptides
Metals and ions: interaction of the enzyme with integrins is dependent on Ca2+ or Mn2+
Inhibitors (-): interaction of the enzyme with integrins is inhibited by antibodies against the alphaVbeta5-domain of integrin
Variants: construction of a GST-enzyme disintegrin domain fusion protein
Temperature optimum: 37 °C (cell adhesion assay at)
Cloning: expression of GST-enzyme disintegrin domain fusion protein Escherichia coli strain BL21
Names used: M12.209 (Merops-ID); MDC-9

Hotoda, N.; Koike, H.; Sasagawa, N.; Ishiura, S. A secreted form of human ADAM9 has an alpha-secretase activity for APP (2002), Biochem. Biophys. Res. Commun., 293, 800-805.
Organisms: Homo sapiens
Protein: ADAM9 (Q13443) (native short form of ADAM9 lacking the transmembrane and the cytoplasmic domains due to a deletion in the EGF-like domain)
Natural substrates and products: proteins + H2O -> peptides (enzymes of the ADAM family play importants roles in cell-cell fusion, intracellular signaling, and other cellular functions)
Substrates and products: amyloid precursor protein + H2O -> ? (enzyme shows alpha-secretase activity); proteins + H2O -> peptides
Metals and ions: metalloproteases
Localisation: extracellular
Source tissue: brain (expression of full length and short enzyme form); heart (expression of full length and short enzyme form); liver (expression of full length and short enzyme form, with higher level of the short form than in other tissues); lung (expression of full length and short enzyme form); trachea (expression of full length and short enzyme form)
Cloning: DNA sequence determination and analysis, expression of the short enzyme form, lacking the transmembrane and the cytoplasmic domains due to a deletion in the EGF-like domain, in COS cells, coexpression of amyloid precursor protein
Names used: ADAM9; M12.209 (Merops-ID); MDC9; meltrin-gamma

Koike, H.; Tomioka, S.; Sorimachi, H.; Saido, T.C.; Maruyama, K.; Okuyama, A.; Fujisawa-Sehara, A.; Ohno, S.; Suzuki, K.; Ishiura, S. Membrane-anchored metalloprotease MDC9 has an alpha-secretase activity responsible for processing the amyloid precursor protein (1999), Biochem. J., 343, 371-375.
Organisms: Mus musculus
Natural substrates and products: proteins + H2O -> peptides
Substrates and products: amyloid precursor protein + H2O -> 90-100 kDa non-amyloid N-terminal protein fragment (alpha-secretase activity)
Metals and ions: Mn2+ (metalloprotease)
Inhibitors (-): metalloprotease inhibitor SI-27
Localisation: membrane (anchored)
Temperature optimum: 37 °C (assay at)
Cloning: expression of Sec-tagged wild-type and metalloprotease domain deletion mutant in COS-7 cells
Purification: recombinant wild-type and mutant from COS-7 cells
Names used: M12.209 (Merops-ID); MDC9; meltrin-gamma

Izumi, Y.; Hirata, M.; Hasuwa, H.; Iwamoto, R.; Umata, T.; Miyado, K.; Tamai, Y.; Kurisaki, T.; Sehara-Fujisawa, A.; Ohno, S.; Mekada, E. A metalloprotease-disintegrin, MDC9/meltrin-gamma/ADAM9 and PKCdelta are involved in TPA-induced ectodomain shedding of membrane-anchored heparin-binding EGF-like growth factor (1998), EMBO J., 17, 7260-7272.
Organisms: Mus musculus
Natural substrates and products: heparin-binding EGF-like growth factor + H2O -> heparin-binding EGF-like growth factor fragment (cooperative action with bound protein kinase C, membrane-anchored substrate, ectodomain shedding; product: soluble product); pro-heparin-binding EGF-like growth factor + H2O -> ? (cooperative action with bound protein kinase C, membrane-anchored substrate, ectodomain shedding); proteins + H2O -> peptides
Activators (+): Protein kinase C (binds to the enzyme at its cytoplasmic part and cooperates in cleavage of EGF-like growth factor)
Post-translational modification: proteolytic modification
Variants: construction of several deletion mutants lacking amino acids of the cytoplasmic region by site-directed mutagenesis
Subunits: x * 84000, processed enzyme, x * 12000, enzyme proform, SDS-PAGE
Molecular weight: 12000 Da (x * 84000, processed enzyme, x * 12000, enzyme proform, SDS-PAGE); 84000 Da (x * 84000, processed enzyme, x * 12000, enzyme proform, SDS-PAGE)
Cloning: expression of GST-linked cytoplasmic region in Escherichia coli, coeexpression of the enzyme and protein kinase C in COS-7 cells, overexpression of wild-type and deletion mutants in Vero-H cells
Names used: ADAM9; M12.209 (Merops-ID); MDC9; MDC9/meltrin-gamma/ADAM9; meltrin-gamma

Amour, A.; Knight, C.G.; English, W.R.; Webster, A.; Slocombe, P.M.; Knauper, V.; Docherty, A.J.; Becherer, J.D.; Blobel, C.P.; Murphy, G. The enzymatic activity of ADAM8 and ADAM9 is not regulated by TIMPs (2002), FEBS Lett., 524, 154-158.
Organisms: Homo sapiens
Natural substrates and products: proteins + H2O -> peptides; transmembrane collagen XVII + H2O -> soluble collagen ectodomain (substrate protein is an endothelial adhesion molecule on the surface of keratinocytes, protein is shed from the cell surface; product: cells show altered motility)
Substrates and products: transmembrane collagen XVII + H2O -> soluble collagen
Activators (+): Phorbol esters
Inhibitors (-): Aprotinin (11% inhibition at 0.025 mM); benzamidine (14% inhibition at 1 mM); Hydroxamates (metalloprotease inhibitors, derivatives FN-439, BB3103, BB 3241, and IC-3); no inhibition by metalloprotease inhibitor TIMP-2; o-phenanthroline (91% inhibition at 0.1 mM); phosphoramidon (4% inhibition at 0.01 mM); TIMP-1 (metalloprotease inhibitor, 11% inhibition at 0.0005 mM); TIMP-3 (metalloprotease inhibitor, 15% inhibition at 0.00015 mM)
Localisation: extracellular
Source tissue: keratinocyte (epidermis)
Post-translational modification: proteolytic modification (processing cleavage by furin)
Subunits: x * 79000, processed mature enzyme, SDS-PAGE, x * 110000, enzyme proform, SDS-PAGE
Molecular weight: 79000 Da (x * 79000, processed mature enzyme, SDS-PAGE, x * 110000, enzyme proform, SDS-PAGE); 110000 Da (x * 79000, processed mature enzyme, SDS-PAGE, x * 110000, enzyme proform, SDS-PAGE)
Names used: ADAM-9; M12.209 (Merops-ID)

Howard, L.; Nelson, K.K.; Maciewicz, R.A.; Blobel, C.P. Interaction of the metalloprotease disintegrins MDC9 and MDC15 with two SH3 domain-containing proteins, endophilin I and SH3PX1 (1999), J. Biol. Chem., 274, 31693-31699.
Organisms: Homo sapiens, Mus musculus
Natural substrates and products: interaction with endophilin I and SH3PX1, a SH3 domain- and phox homolog domain-containing protein, which may have a regulatory role by inhibiting the processing of the enzyme [Mus musculus, Homo sapiens]; proteins + H2O -> peptides [Mus musculus, Homo sapiens]
Source tissue: HeLa cell [Homo sapiens]
Post-translational modification: proteolytic modification (cleavage of prodomain by furin, interaction with endophilin I and SH3PX1, a SH3 domain- and phox homolog domain-containing protein, which may have a regulatory role by inhibiting the processing of the enzyme) [Mus musculus, Homo sapiens]
Cloning: expression of FLAG-tagged enzyme in COS-7 cells [Mus musculus]; expression of GST-fusion cytoplasmic enzyme domain in a two-hybrid system in Saccharomyces cerevisiae strain HF7c [Homo sapiens]
Names used: M12.209 (Merops-ID) [Mus musculus, Homo sapiens]; MDC9 [Mus musculus, Homo sapiens]

Roghani, M.; Becherer, J.D.; Moss, M.L.; Atherton, R.E.; Erdjument-Bromage, H.; Arribas, J.; Blackburn, R.K.; Weskamp, G.; Tempst, P.; Blobel, C.P. Metalloprotease-disintegrin MDC9: intracellular maturation and catalytic activity (1999), J. Biol. Chem., 274, 3531-3540.
Organisms: Mus musculus
Natural substrates and products: regulation of metalloprotease desintegrins via a cysteine-switch mechanism; proteins + H2O -> peptides
Substrates and products: EVHHQKLVFFAE + H2O -> EVHH + QKLVFFAE (peptides derived from beta-amyloid precursor protein, comprises the predicted cleavage site); insulin B chain + H2O -> 3 peptides (cleavage sites are Tyr16-Leu17 and Tyr26-Thr27); SMAPGAVHLPQP + H2O -> SMAPGAVH + LPQP (peptides derived from P75 TNF-receptor, comprises the predicted cleavage site); SPLAQAVRSSSR + H2O -> SPLA + QAVRSSSR (peptides derived from TNF-alpha, comprises the predicted cleavage site); SPLAQAVRSSSR + H2O -> SPLAQAVRS + SSR (peptides derived from TNF-alpha, comprises the predicted cleavage site)
Metals and ions: metalloprotease
Activators (+): Protein kinase C (phosphorylation of the enzyme by protein kinase C activates the enzyme, phosphorylation is stimualted by phorbol 12-myristate 13-acetate)
Inhibitors (-): 1,10-phenanthroline; batimastat; brefeldin A (blocks processing of the enzyme precursor by blocking the vesicle budding in the endoplasmic reticulum); CGS 27023; coban (complete blockage of enzyme processing at 0.025 mg/ml); marimastat; PKVCGYLK (inhibition less tan 20% at 0.1 mM); PLKCGVSN (inhibition less tan 20% at 0.1 mM); PLRCGVSN (inhibition less tan 20% at 0.1 mM); QGGCADHS (inhibition less tan 20% at 0.1 mM); QGLCGSQH (inhibition less tan 20% at 0.1 mM); TNF-alpha protease inhibitor
Ki: 0.000014 mM for batimastat (pH 7.5); 0.000017 mM for TNF-alpha protease inhibitor (pH 7.5); 0.000054 mM for CGS 27023 (pH 7.5); 0.00027 mM for marimastat (pH 7.5); 0.004 mM for PKVCGYLK (pH 7.5); 0.01 mM for PLRCGVSN (pH 7.5); 0.037 mM for PLKCGVSN (pH 7.5); 0.15 mM for QGLCGSQH (pH 7.5); 0.15 mM for QGGCADHS (pH 7.5)
Localisation: membrane (anchored on the cell surface)
Post-translational modification: glycoprotein (N-glycosylation of endopeptidase H-sensitive precursor and mature enzyme); proteolytic modification (cleavage of pro-domain by furin-type pro-protein convertase before the protein is secreted to the cell surface)
Variants: site-directed mutagenesis of the furin cleavage site and of the cysteine-switch region results in highly reduced precursor processing, construction of a deletion mutant resulting in a soluble enzyme form
Subunits: x * 84000, processed enzyme, x * 12000, enzyme proform, SDS-PAGE
Molecular weight: 12000 Da (x * 84000, processed enzyme, x * 12000, enzyme proform, SDS-PAGE); 84000 Da (x * 84000, processed enzyme, x * 12000, enzyme proform, SDS-PAGE)
pH optimum: 7.2 (assay at)
Cloning: expression of soluble enzyme form, nucleotides 1-1253, with a Myc-epitope in COS-7 cells
Purification: recombinant soluble enzyme from COS-7 cells
Names used: M12.209 (Merops-ID); MDC9; metallo protease desintegrin 9

McCulloch, D.R.; Harvey, M.; Herington, A.C. The expression of the ADAMs proteases in prostate cancer cell lines and their regulation by dihydrotestosterone (2000), Mol. Cell. Endocrinol., 167, 11-21.
Organisms: Homo sapiens
Natural substrates and products: proteins + H2O -> peptides
Activators (+): stanolone (upregulation, 1.5fold increase in activity at 0.000001 mM, 1.7fold at 0.00001 mM)
Localisation: membrane
Source tissue: ALVA-41 cell (androgen-dependent prostate cancer cell line); DU-145 cell (androgen-independent prostate cancer cell line); LNCaP cell (androgen-dependent prostate cancer cell line); PC-3 cell (androgen-independent prostate cancer cell line); prostate cancer cell (cell culture)
Names used: a disintegrin and metalloproteinase domain 9; ADAM9; M12.209 (Merops-ID)

Schwettmann, L.; Tschesche, H. Cloning and expression in Pichia pastoris of metalloprotease domain of ADAM 9 catalytically active against fibronectin (2001), Protein Expr. Purif., 21, 65-70.
Organisms: Homo sapiens
Natural substrates and products: proteins + H2O -> peptides
Substrates and products: beta-casein + H2O -> ? (recombinant metalloprotease domain is catalytically active against beta-casein); Fibronectin + H2O -> ? (recombinant metalloprotease domain is catalytically active against fibronectin); Gelatin + H2O -> ? (recombinant metalloprotease domain is catalytically active gelatin); Mca-PLAQAV-Dpa-RSSSR-NH2 + H2O -> Mca-PLAQA + V-Dpa-RSSSR-NH2 (quenched fluorescent substrate)
Metals and ions: Zn2+ (mealloprotease)
Inhibitors (-): batimastat (complete inhibition); EDTA (complete inhibition); no inhibition by the metalloprotease inhibitors TIMP-1, -2, and -4
Localisation: membrane (bound)
Source tissue: BM-1604 cell (prostate cancer cell line); ECV-304 cell (endothelium cell line); EFO-27 cell (adenocarcinoma cell line); SAOS-2 cell (osteosarcoma cell line); SW-1353 cell (chondrocyte cell line)
Post-translational modification: glycoprotein; proteolytic modification (cleavage by furin-like endopeptidase, also the recombinant enzyme is cleaved in Pichia pastoris)
Subunits: x * 84000, SDS-PAGE
Molecular weight: 84000 Da (x * 84000, SDS-PAGE)
pH optimum: 7.5 (assay at)
Temperature optimum: 37 °C (assay at)
Cloning: expression of the metalloprotease domain in Pichia pastoris, processing and secretion to the medium
Purification: recombinant secreted metalloprotease domain from Pichia pastoris
Names used: a disintegrin and metalloproteinase domain 9; ADAM9; M12.209 (Merops-ID)

Mahimkar, R.M.; Visaya, O.; Pollock, A.S.; Lovett, D.H. The disintegrin domain of ADAM9: a ligand for multiple b1 renal integrins (2005), Biochem. J., 385, 461-468.
Organisms: Mus musculus
Protein: expression in HEK-293 cell
Natural substrates and products: enzyme is a polyvalent ligand, through its disintegrin domain, for multiple renal integrins of the beta1 class
Variants: expression of intact enzyme and a series of deletion constructs sequentially lacking the metalloprotease domain and the disintegrin domain assembled as chimeras with a C-terminal GFP tag. Stable expression of constructs on the surface of HEK-293 cells significantly decreases adhesion to types I and IV collagen, vitronectin and laminin, but has little effect on adhesion to fibronectin

Karadag, A.; Zhou, M.; Croucher, P.I. ADAM-9 (MDC-9/meltrin-gamma), a member of the a disintegrin and metalloproteinase family, regulates myeloma-cell-induced interleukin-6 production in osteoblasts by direct interaction with the alpha(v)beta5 integrin (2006), Blood, 107, 3271-3278.
Organisms: Homo sapiens
Localisation: membrane (associated to membrane)
Source tissue: ARH-77 cell (lymphoblastoid cell); HS Sultan cell (lymphoblastoid cell); osteoblast (recombinant enzyme promotes a fivefold increase in interleukin IL-6, but not IL-1beta mRNA. Enzyme binds directly to alphabeta5 integrin); RPMI-8226 cell (myeloma cell); U-266 cell (myeloma cell)
Application: medicine (significantly higher level of enzyme expression in malignant plasma cells than in other cell populations present in bone marrow)

Shintani, Y.; Higashiyama, S.; Ohta, M.; Hirabayashi, H.; Yamamoto, S.; Yoshimasu, T.; Matsuda, H.; Matsuura, N. Overexpression of ADAM9 in non-small cell lung cancer correlates with brain metastasis (2004), Cancer Res., 64, 4190-4196.
Organisms: Homo sapiens, Mus musculus
Protein: recombinant enzyme, expression in A-549 and EBC-1 cell. Enzyme overexpression results in increased invasive capacity in response to nerve growth factor, increased adhesion to brain tissue, and increased expression of integrin alpha3 and beta1 subunits. Administration of enzyme overexpressing A-549 cells to mice results in micrometastatic foci in brain and multiple metastatic colonies in the lungs [Mus musculus]
Source tissue: EBC-1 cell (lung cancer cell line, enzyme mRNA levels are significantly higher in highly brain-metastatic sublines than in the parent or highly bone-metastatic sublines) [Homo sapiens]
Variants: enzyme overexpression in A-549 and EBC-1 cells results in increased invasive capacity in response to nerve growth factor, increased adhesion to brain tissue, and increased expression of integrin alpha3 and beta1 subunits. Administration of enzyme overexpressing A-549 cells to mice results in micrometastatic foci in brain and multiple metastatic colonies in the lungs [Mus musculus]
Application: medicine (enzyme overexpression in A-549 and EBC-1 cells results in increased invasive capacity in response to nerve growth factor, increased adhesion to brain tissue, and increased expression of integrin alpha3 and beta1 subunits. Administration of enzyme overexpressing A-549 cells to mice results in micrometastatic foci in brain and multiple metastatic colonies in the lungs) [Mus musculus]; medicine (lung cancer cell line EBC-1, enzyme mRNA levels are significantly higher in highly brain-metastatic sublines than in the parent or highly bone-metastatic sublines) [Homo sapiens]

Mazzocca, A.; Coppari, R.; De Franco, R.; Cho, J.; Libermann, T.A.; Pinzani, M.; Toker, A. A secreted form of ADAM9 promotes carcinoma invasion through tumor-stromal interactions (2005), Cancer Res., 65, 4728-4738.
Organisms: Homo sapiens
Substrates and products: Laminin + H2O -> ? (substrate of secreted form of enzyme)
Source tissue: hepatic stellate cell (cells secrete a alternatively spliced variant of enzyme promoting carcinoma invasion); myofibroblast (stromal liver myofibroblast, enzyme expression particularly by cells localized within the tumor stroma at the invasive front)
Variants: enzyme expression in tumor cell lines induces a highly invasive phenotype, protease activity of enzyme is required for invasion
Subunits: enzyme binds directly to alpha6beta4 and alpha2beta1 integrins through the disintegrin domain
Application: medicine (secreted form of enzyme promotes carcinoma invasion through tumor-stromal interactions)

BRENDA reference 668155
Organisms: Mus musculus
Protein: W10 mice, mouse model for prostate carcinoma
Natural substrates and products: enzyme can cleave and release epidermal growth factor and FGFR2iiib from cells
Variants: enzyme-deficient W10 animals, tumors are well-differentiated, whereas enzyme wild-type W10 animals show predominantly poorly differentiated, and in some cases significantly larger, tumors

Sung, S.; Kubo, H.; Shigemura, K.; Arnold, R.S.; Logani, S.; Wang, R.; Konaka, H.; Nakagawa, M.; Mousses, S.; Amin, M.; Anderson, C.; Johnstone, P.; Petros, J.A.; Marshall, F.F.; Zhau, H.E.; Chung, L.W. Oxidative stress induces ADAM9 protein expression in human prostate cancer cells (2006), Cancer Res., 66, 9519-9526.
Organisms: Homo sapiens
Source tissue: LNCaP cell (prostate cancer cell, elevated level of enzyme during the transition of cells from androgen-dependent to androgen-independent and metastatic state. Induction of enzyme is abrogated by the antioxidant ebselen or the enzyme catalase); prostate gland (elevated level of enzyme in malignant compared to benign tissue. Increase in enzyme protein and mRNA upon exposure of prostate cells to stress conditions. Inhibition of stress-induction of enzyme by actinomycin D and cycloheximide)
Application: medicine (elevated level of enzyme in malignant compared to benign prostate tissue. Increase in enzyme protein and mRNA upon exposure of prostate cells to stress conditions. Inhibition of stress-induction of enzyme by actinomycin D and cycloheximide. Decrease of enzyme expression results in apoptotic cell death in prostate cancer cells)

Asayesh, A.; Alanentalo, T.; Khoo, N.K.; Ahlgren, U. Developmental expression of metalloproteases ADAM 9, 10, and 17 becomes restricted to divergent pancreatic compartments (2005), Dev. Dyn., 232, 1105-1114.
Organisms: Mus musculus
Source tissue: pancreas (study on expression patterns of enzymes ADAM9, ADAM10, and ADAM 17 during pancreas ontogeny. The three enzymes are expressed in the pancreas anlagen. During development, ADAM9 becomes restricted to the insulin-producing beta-cells)

Hirao, T.; Nanba, D.; Tanaka, M.; Ishiguro, H.; Kinugasa, Y.; Doki, Y.; Yano, M.; Matsuura, N.; Monden, M.; Higashiyama, S. Overexpression of ADAM9 enhances growth factor-mediated recycling of E-cadherin in human colon cancer cell line HT29 cells (2006), Exp. Cell Res., 312, 331-339.
Organisms: Mus musculus
Protein: recombinant enzyme, expression in human colon cancer cell line HT29 cells. Overexpression of enzyme enhances growth factor-mediated induction of endocytosis and dynamic recycling of E-cadherin. Enzyme constitutively interacts with E-cadherin, the two proteins co-localize at the plasma membrane
Variants: overexpression of enzyme enhances growth factor-mediated induction of endocytosis and dynamic recycling of E-cadherin in the human colon cancer cell line HT-29. Enzyme constitutively interacts with E-cadherin, the two proteins co-localize at the plasma membrane
Subunits: constitutive interaction of enzyme with E-cadherin

Zigrino, P.; Mauch, C.; Fox, J.W.; Nischt, R. Adam-9 expression and regulation in human skin melanoma and melanoma cell lines (2005), Int. J. Cancer, 116, 853-859.
Organisms: Homo sapiens
Source tissue: study on several human skin melanoma and melanoma cell lines. In melanoma, enzyme expression is restricted to the melanoma cells within the invading front. Enzyme is detected in melanoma cells and in peritumoral stromal fibroblasts, but absent in fibroblasts distal to the tumor site. In melanoma cell lines, enzyme is expressed in varying amounts in all cell lines studied. Downregulation of enzyme expression upon culture of cells within 3-dimensional latticies of fibrillar type I collagen, but not in the polysaccharide alginate
Application: medicine (in melanoma, enzyme expression is restricted to the melanoma cells within the invading front. Enzyme is detected in melanoma cells and in peritumoral stromal fibroblasts, but absent in fibroblasts distal to the tumor site. In melanoma cell lines, enzyme is expressed in varying amounts in all cell lines studied. Downregulation of enzyme expression upon culture of cells within 3-dimensional latticies of fibrillar type I collagen, but not in the polysaccharide alginate)

Carl-McGrath, S.; Lendeckel, U.; Ebert, M.; Roessner, A.; Roecken, C. The disintegrin-metalloproteinases ADAM9, ADAM12, and ADAM15 are upregulated in gastric cancer (2005), Int. J. Oncol., 26, 17-24.
Organisms: Homo sapiens
Protein: patients with gastric cancer
Source tissue: gastric cancer cell
Application: medicine (all three enzymes ADAM9, ADAM12, and ADAM15 are significantly upregulated in gastric cancer compared to non-neoplastic foveolar epithelium. Anti-ADAM9 and anti-ADAM15 antibodies inhibit cell growth)

Yamada, D.; Ohuchida, K.; Mizumoto, K.; Ohhashi, S.; Yu, J.; Egami, T.; Fujita, H.; Nagai, E.; Tanaka, M. Increased expression of ADAM 9 and ADAM 15 mRNA in pancreatic cancer (2007), Anticancer Res., 27, 793-799.
Organisms: Homo sapiens
Source tissue: AsPC-1 cell; BxPC-3 cell; CAPAN-1 cell; CAPAN-2 cell; CFPAC-1 cell; HS-766T cell; KP-1N cell; KP-2 cell; MIA PaCa-2 cell; NOR-P1 cell; PANC-1 cell; pancreas; pancreatic cancer cell; SUIT-2 cell; SW-1990 cell
Names used: ADAM 9

Deuss, M.; Reiss, K.; Hartmann, D. Part-time alpha-secretases: the functional biology of ADAM 9, 10 and 17 (2008), Curr. Alzheimer Res., 5, 187-201.
Organisms: Mus musculus
Substrates and products: ADAM10 + H2O -> ? (shedding of the ectodomain of ADAM10); amyloid precursor protein + H2O -> ?; beta-casein + H2O -> ?; Fibronectin + H2O -> ?; Gelatin + H2O -> ?; insulin B chain + H2O -> ?; pro-heparin-binding EGF-like growth factor + H2O -> ?
Activators (+): phorbol myristate acetate ester
Cloning: expressed in COS cells
Names used: ADAM 9; MDC9; meltrin gamma; metalloprotease disintegrin 9

Zigrino, P.; Steiger, J.; Fox, J.W.; Loeffek, S.; Schild, A.; Nischt, R.; Mauch, C. Role of ADAM-9 disintegrin-cysteine-rich domains in human keratinocyte migration (2007), J. Biol. Chem., 282, 30785-30793.
Organisms: Homo sapiens
Source tissue: dermis; epidermis; HaCaT cell; keratinocyte; skin
Molecular weight: 80000 Da (active form, SDS-PAGE); 115000 Da (pro-form, SDS-PAGE)
Cloning: expressed in EBNA cells
Names used: ADAM-9

Ma, G.F.; Liljestroem, M.; Ainola, M.; Chen, T.; Tiainen, V.M.; Lappalainen, R.; Konttinen, Y.T.; Salo, J. Expression of ADAM9 (meltrin-gamma) around aseptically loosened total hip replacement implants (2006), Rheumatology, 45, 808-814.
Organisms: Homo sapiens
Source tissue: femur (synovial membrane-like interface tissue is collected from the proximal bone-cement or bone-stem interfaces around aseptically loosened femoral stems); monocyte
Molecular weight: 50000 Da (SDS-PAGE)
Names used: ADAM9; meltrin-gamma

Parry, D.A.; Toomes, C.; Bida, L.; Danciger, M.; Towns, K.V.; McKibbin, M.; Jacobson, S.G.; Logan, C.V.; Ali, M.; Bond, J.; Chance, R.; Swendeman, S.; Daniele, L.L.; Springell, K.; Adams, M.; Johnson, C.A.; Booth, A.P.; Jafri, H.; Rashid, Y.; Banin, E.; Strom, T.M.; Farber, D.B.; Sharon, D.; Blobel, C.P.; Pugh, E. Loss of the metalloprotease ADAM9 leads to cone-rod dystrophy in humans and retinal degeneration in mice (2009), Am. J. Hum. Genet., 84, 683-691.
Organisms: Homo sapiens, Mus musculus
Function: ADAM9 is a widely expressed and particularly polyvalent member of the multifunctional ADAM family of proteins [Mus musculus, Homo sapiens]; physiological function (ADAM9 is involved in cell-matrix interactions) [Mus musculus, Homo sapiens]
Source tissue: eye [Mus musculus, Homo sapiens]; retina (apical surface of the retinal pigment epithelium) [Mus musculus, Homo sapiens]; retinal pigment epithelium [Mus musculus, Homo sapiens]
Variants: identification of null mutations in the ADAM metallopeptidase domain 9, ADAM9, gene in four consanguineous families with recessively inherited early-onset cone-rod dystrophy, a group of genetically and phenotypically heterogenous retinal disorders, which is an inherited progressive retinal dystrophy affecting the function of cone and rod photoreceptors, phenotype, overview [Homo sapiens]; reduced photoreceptor responses occur in Adam9 knockout mice. In 12-month-old knockout mice, photoreceptors appear normal, but the apical processes of the retinal pigment epithelium cells are disorganized and contact between photoreceptor outer segments, POSs, and the RPE apical surface is compromised. In 20-month-old mice, there is clear evidence of progressive retinal degeneration with disorganized POS and thinning of the outer nuclear layer in addition to the anomaly at the POS-RPE junction. RPE basal deposits and macrophages are also apparent in older mice, phenotypes, overview [Mus musculus]
Names used: ADAM metallopeptidase domain 9 [Mus musculus, Homo sapiens]; ADAM9 [Mus musculus, Homo sapiens]; metalloprotease ADAM9 [Mus musculus, Homo sapiens]; ADAM9 is a widely expressed and particularly polyvalent member of the multifunctional ADAM family of proteins [Mus musculus, Homo sapiens]

Oksala, N.; Levula, M.; Airla, N.; Pelto-Huikko, M.; Ortiz, R.M.; Jaervinen, O.; Salenius, J.P.; Ozsait, B.; Komurcu-Bayrak, E.; Erginel-Unaltuna, N.; Huovila, A.P.; Kytoemaeki, L.; Soini, J.T.; Kaehoenen, M.; Karhunen, P.J.; Laaksonen, R.; Lehtimaeki, T. ADAM-9, ADAM-15, and ADAM-17 are upregulated in macrophages in advanced human atherosclerotic plaques in aorta and carotid and femoral arteries--Tampere vascular study (2009), Ann. Med., 41, 279-290.
Organisms: Homo sapiens
Natural substrates and products: potential ADAM-9 sheddase substrates include growth factors and cytokines, which have been linked to atherosclerosis
Substrates and products: ADAM-9 is capable of binding to alpha6beta1 and alphanubeta5 integrins
Function: physiological function (ADAM-9 interaction with alpha6beta1 integrin regulates fibroblast motility, and alpha6beta1 integrin can induce the mobility of several cell types including macrophages. ADAM-9 is involved in advanced human atherosclerosis and might play roles in the monocyte homing, migration, or proliferation in aorta, carotid, and femoral arteries. ADAM-9 is also involved both in ectodomain shedding and cell interactions through integrin binding. Potential ADAM-9 sheddase substrates include growth factors and cytokines, which are linked to atherosclerosis)
Source tissue: aorta; artery (carotid and femoral arteries, only weak ADAM-9 expression from thyroid artery without atherosclerosis); macrophage (in advanced human atherosclerotic plaques of aorta and carotid and femoral arteries, high expression level); ADAM-9 quantitative real-time PCR expression analysis
Cloning: ADAM-9 quantitative real-time PCR expression analysis
Names used: ADAM-9; ADAM-9 sheddase

Zubel, A.; Flechtenmacher, C.; Edler, L.; Alonso, A. Expression of ADAM9 in CIN3 lesions and squamous cell carcinomas of the cervix (2009), Gynecol. Oncol., 114, 332-336.
Organisms: Homo sapiens
Function: physiological function (ADAM9 is a member of the ADAM family which is involved in cellular processes like cell adhesion, migration and signalling, involvement of this protease in cervical carcinogenesis, overview)
Localisation: cytoplasm
Source tissue: cervical intraepithelial neoplasia cell (grade 3, CIN lesions are premalignant changes); epithelium (squamous and glandular epithelium of the cervix); ADAM9 expression is low in the squamous epithelium of the cervix, but is increased in CIN3 lesions as well as squamous cell carcinomas, only weak expression of ADAM9 in the normal cervical epithelium; squamous cell carcinoma cell; uterine cervix (in normal epithelium, CIN3 lesions, and squamous cell carcinomas)
Names used: ADAM9 (ADAM9 is a member of the ADAM family)